cgt-2, Protein CGT-2 (Caenorhabditis elegans)

Lipid-related gene in the LIPID MAPS Proteome Database (LMP007899). Gene ID 181790. UniProt G5EC84.

Synonyms: CELE_F20B4.6
EC Number: 2.4.1.80;
Catalytic Activity: UDP-glucose + N-acylsphingosine = UDP + D- glucosyl-N-acylsphingosine. {ECO:0000269 PubMed:11443131, ECO:0000269 PubMed:21325339}.
Disruption Phenotype: Reduced brood size
Disruption Phenotype: Reduced brood size. {ECO:0000269 PubMed:21325339}.
Function: Catalyzes the first glycosylation step in glycosphingolipid biosynthesis, the transfer of glucose to ceramide. {ECO:0000269 PubMed:11443131, ECO:0000269 PubMed:21325339}.
Pathway: Lipid metabolism; sphingolipid metabolism
Pathway: Lipid metabolism; sphingolipid metabolism. {ECO:0000269 PubMed:11443131, ECO:0000269 PubMed:21325339}.
Similarity: Belongs to the glycosyltransferase 2 family
Similarity: Belongs to the glycosyltransferase 2 family. {ECO:0000305}.
Subcellular Location: Membrane {ECO:0000305}; Multi-pass membrane protein {ECO:0000305}.
Subcellular Location: Membrane ; Multi-pass membrane protein .
Reactome pathways: Glycosphingolipid metabolism; Metabolism; Metabolism of lipids and lipoproteins; Sphingolipid metabolism
GO function: ceramide glucosyltransferase activity (IEA)
GO process: sphingolipid metabolic process (IEA)
GO component: integral component of membrane (IEA)
Domains: Ceramide glucosyltransferase; Nucleotide-diphospho-sugar transferases